# Guaiacol and parachlorophenol
KEGG drug D04847
Also called: Methocol (TN)

Properties
Component: Guaiacol, Parachlorophenol

Efficacy
Analgesic, Disinfectant

Classification
Therapeutic category of drugs in Japan > 2  Agents affecting individual organs > 27  Dental preparations > 273  Analgesics and sedatives > 2730  Analgesics and sedatives

Comment
Therapeutic category: 2730
Product: D04847<JP>

Cross-references
PubChem: 17398194
